One subsystem of iCstr1116FB23 (BioModels MODEL2304270004), a genome-scale metabolic model of Corynebacterium striatum: 466 reactions and 393 genes (part 1 of 3).

reaction | equation | compartment | EC | gene rule | PMID
3-hydroxycinnamate hydroxylase | 3-hydroxycinnamic acid + H+ + NADH + O2 → 2,3-dihydroxicinnamic acid + H2O + NAD+ | default | 1.14.13.127 | I6I73_08035 | -
2,3-dihydroxycinnamate 1,2-dioxygenase | 2,3-dihydroxicinnamic acid + O2 → H+ + 2-hydroxy-6-ketononatrienedioate | default | 1.13.11.16 | - | -
4-Aminobutyraldehyde:NAD+ oxidoreductase | 4-Aminobutanal + H2O + NADP+ ⇌ 4-Aminobutanoate + 2 H+ + NADPH | default | 1.2.1.3 | I6I73_08100 or I6I73_09120 | -
4-aminobutyrate transaminase | 4-Aminobutanoate + 2-Oxoglutarate → L-Glutamate + Succinic semialdehyde | default | 2.6.1.19 | I6I73_04375 | -
N-acetylglutamate synthase | Acetyl-CoA + L-Glutamate → N-Acetyl-L-glutamate + CoA + H+ | default | 2.3.1.1 | - | -
Acetylglutamate kinase | N-Acetyl-L-glutamate + ATP → N-Acetyl-L-glutamyl 5-phosphate + ADP | default | 2.7.2.8 | I6I73_01025 | -
N-acetyl-g-glutamyl-phosphate reductase | N-Acetyl-L-glutamate 5-semialdehyde + NADP+ + Phosphate ⇌ N-Acetyl-L-glutamyl 5-phosphate + H+ + NADPH | default | 1.2.1.38 | I6I73_01015 | -
Ornithine transacetylase | N2-Acetyl-L-ornithine + L-Glutamate ⇌ N-Acetyl-L-glutamate + L Ornithine | default | 2.3.1.35 | I6I73_01020 | -
Ornithine carbamoyltransferase | Carbamoyl phosphate + L Ornithine ⇌ L-Citrulline + H+ + Phosphate | default | 2.1.3.3 | I6I73_01035 | -
Argininosuccinate synthase | L-Aspartate + ATP + L-Citrulline → AMP + N(omega)-(L-Arginino)succinate + H+ + Diphosphate | default | 6.3.4.5 | I6I73_01045 | -
Argininosuccinate lyase | N(omega)-(L-Arginino)succinate ⇌ L-Arginine + Fumarate | default | 4.3.2.1 | I6I73_01050 | -
Arginine deiminase | L-Arginine + H2O → L-Citrulline + Ammonium | default | 3.5.3.6 | I6I73_04455 | -
Arginase | L-Arginine + H2O → L Ornithine + Urea | default | 3.5.3.1 | - | -
Allantoate amidinohydrolase  reversible | Allantoate + H2O ⇌ (-)-Ureidoglycolate + Urea | default | 3.5.3.4 | - | -
Urea carboxylase | ATP + Bicarbonate + Urea ⇌ ADP + Allophanate + H+ + Phosphate | default | 6.3.4.6 | - | -
Allophanate hydrolase | Allophanate + H2O + 3 H+ → 2 CO2 + 2 Ammonium | default | 3.5.1.54 | I6I73_04545 | -
L Arginine pyruvate transaminase | L-Arginine + Pyruvate ⇌ 2-Oxoarginine + L-Alanine | default | 2.6.1.84 | - | -
L-alanine dehydrogenase | L-Alanine + H2O + NAD+ → H+ + NADH + Ammonium + Pyruvate | default | 1.4.1.1 | I6I73_10405 | -
2-aceto-2-hydroxybutanoate synthase | 2-Oxobutanoate + H+ + Pyruvate → (S)-2-Aceto-2-hydroxybutanoate + CO2 | default | 2.2.1.6 | I6I73_02055 or I6I73_02060 or I6I73_04325 | -
Acetolactate synthase | H+ + 2 Pyruvate → (S)-2-Acetolactate + CO2 | default | 2.2.1.6 | I6I73_04325 or (I6I73_02055 and I6I73_02060) | -
Ketol-acid reductoisomerase (2,3-dihydroxy-3-methylbutanoate) | (R)-2,3-Dihydroxy-3-methylbutanoate + NADP+ ⇌ (S)-2-Acetolactate + H+ + NADPH | default | 1.1.1.383, 1.1.1.86 | I6I73_02050 | -
D-alanine transaminase | 2-Oxoglutarate + D-Alanine ⇌ D-Glutamate + Pyruvate | default | 2.6.1.21 | I6I73_05615 | -
Glutamate racemase | D-Glutamate ⇌ L-Glutamate | default | 5.1.1.3 | I6I73_10075 | -
Acetylornithine transaminase | N2-Acetyl-L-ornithine + 2-Oxoglutarate ⇌ N-Acetyl-L-glutamate 5-semialdehyde + L-Glutamate | default | 2.6.1.11 | I6I73_01030 | -
L-alanine transaminase | 2-Oxoglutarate + L-Alanine ⇌ L-Glutamate + Pyruvate | default | 2.6.1.2 | I6I73_02805 | -
5-aminopentanoate:2-oxoglutarate aminotransferase | 5-Aminopentanoate + 2-Oxoglutarate ⇌ L-Glutamate + 5-Oxopentanoate | default | 2.6.1.48 | - | -
Aspartate transaminase | 2-Oxoglutarate + L-Aspartate ⇌ L-Glutamate + Oxaloacetate | default | 2.6.1.1 | I6I73_09020 | -
Dihydrofolate synthase | ATP + Dihydropteroate + L-Glutamate → ADP + 7,8-Dihydrofolate + H+ + Phosphate | default | 6.3.2.12, 6.3.2.17 | I6I73_10665 | -
Dihydrofolate reductase | 7,8-Dihydrofolate + H+ + NADPH ⇌ NADP+ + 5,6,7,8-Tetrahydrofolate | default | 1.5.1.3 | - | -
Phosphoribosylaminoimidazolecarboxamide formyltransferase | 10-Formyltetrahydrofolate + 5-Amino-1-(5-Phospho-D-ribosyl)imidazole-4-carboxamide ⇌ 5-Formamido-1-(5-phospho-D-ribosyl)imidazole-4-carboxamide + 5,6,7,8-Tetrahydrofolate | default | 2.1.2.3 | I6I73_03670 | -
IMP cyclohydrolase | H2O + IMP ⇌ 5-Formamido-1-(5-phospho-D-ribosyl)imidazole-4-carboxamide | default | 2.1.2.3, 3.5.4.10 | I6I73_03670 | -
Formate-tetrahydrofolate ligase | ATP + Formate + 5,6,7,8-Tetrahydrofolate → 10-Formyltetrahydrofolate + ADP + Phosphate | default | 6.3.4.3 | I6I73_01405 | -
Phosphoribosylglycinamide formyltransferase | 10-Formyltetrahydrofolate + N1-(5-Phospho-D-ribosyl)glycinamide ⇌ N2-Formyl-N1-(5-phospho-D-ribosyl)glycinamide + H+ + 5,6,7,8-Tetrahydrofolate | default | 2.1.2.2 | I6I73_09230 or I6I73_03675 | -
Glycine cleavage complex | S Aminomethyldihydrolipoylprotein CH6NS2X + 5,6,7,8-Tetrahydrofolate → Dihydrolipolprotein H2S2X + 5,10-Methylenetetrahydrofolate + Ammonium | default | 2.1.2.10 | I6I73_11430 or (I6I73_11425 and I6I73_11430) | -
Glycine hydroxymethyltransferase, reversible | L-Serine + 5,6,7,8-Tetrahydrofolate ⇌ Glycine + H2O + 5,10-Methylenetetrahydrofolate | default | 2.1.2.1 | I6I73_03085 | -
Glycine-cleavage complex | Glycine + H+ + Lipoylprotein S2X → S Aminomethyldihydrolipoylprotein CH6NS2X + CO2 | default | 1.4.4.2 | I6I73_11430 or I6I73_11435 | -
Glycine Cleavage System | Glycine + NAD+ + 5,6,7,8-Tetrahydrofolate → CO2 + 5,10-Methylenetetrahydrofolate + NADH + Ammonium | default | 1.4.4.2, 1.8.1.4, 2.1.2.10 | I6I73_11425 or I6I73_11430 or I6I73_11435 or (I6I73_11425 and I6I73_11435) | -
Glycine cleavage system, cytosol | CO2 + 5,10-Methylenetetrahydrofolate + NADH + Ammonium → Glycine + NAD+ + 5,6,7,8-Tetrahydrofolate | default | 1.4.4.2, 1.8.1.4, 2.1.2.10 | I6I73_11430 | -
Phosphoribosylglycinamide synthase | ATP + Glycine + 5-Phospho-beta-D-ribosylamine ⇌ ADP + N1-(5-Phospho-D-ribosyl)glycinamide + H+ + Phosphate | default | 6.3.4.13 | I6I73_09710 | -
GAR transformylase-T | ATP + Formate + N1-(5-Phospho-D-ribosyl)glycinamide → ADP + N2-Formyl-N1-(5-phospho-D-ribosyl)glycinamide + H+ + Phosphate | default | 2.1.2.- | I6I73_09230 | -
3-methyl-2-oxobutanoate hydroxymethyltransferase | 3-Methyl-2-oxobutanoate + H2O + 5,10-Methylenetetrahydrofolate → 2-Dehydropantoate + 5,6,7,8-Tetrahydrofolate | default | 2.1.2.11 | I6I73_10655 | -
2-dehydropantoate 2-reductase | 2-Dehydropantoate + H+ + NADPH → NADP+ + (R)-Pantoate | default | 1.1.1.169 | I6I73_09510 | -
Pantothenate synthase | Beta-Alanine + ATP + (R)-Pantoate → AMP + H+ + (R)-Pantothenate + Diphosphate | default | 6.3.2.1 | I6I73_09505 or I6I73_10650 | -
Pantothenate kinase | ATP + (R)-Pantothenate → D-4'-Phosphopantothenate + ADP + H+ | default | 2.7.1.33 | I6I73_03090 | -
4'-Phosphopantothenate:L-cysteine ligase | D-4'-Phosphopantothenate + ATP + L-Cysteine → N-((R)-4-Phosphopantothenoyl)-L-cysteine + AMP + H+ + Diphosphate | default | 6.3.2.5 | I6I73_01765 | -
Phosphopantothenoylcysteine decarboxylase | N-((R)-4-Phosphopantothenoyl)-L-cysteine + H+ → CO2 + Pantetheine 4'-phosphate | default | 4.1.1.36 | I6I73_01765 | -
Pantetheine-phosphate adenylyltransferase | ATP + H+ + Pantetheine 4'-phosphate → Dephospho-CoA + Diphosphate | default | 2.7.7.3 | I6I73_01845 | -
Dephospho-CoA kinase | ATP + Dephospho-CoA → ADP + CoA + H+ | default | 2.7.1.24 | I6I73_00930 | -
ATP:pantetheine 4-phosphotransferase | ATP + Pantetheine ⇌ ADP + H+ + Pantetheine 4'-phosphate | default | 2.7.1.33, 2.7.1.34 | I6I73_03090 | -
Methylenetetrahydrofolate dehydrogenase (NADP) | 5,10-Methylenetetrahydrofolate + NADP+ ⇌ 5,10-Methenyltetrahydrofolate + NADPH | default | 1.5.1.5 | I6I73_05095 | -
Methenyltetrahydrofolate cyclohydrolase | H2O + 5,10-Methenyltetrahydrofolate ⇌ 10-Formyltetrahydrofolate + H+ | default | 1.5.1.15, 3.5.4.9 | I6I73_01405 or I6I73_05095 | -
5,10-methylenetetrahydrofolate reductase (NADH) | H+ + 5,10-Methylenetetrahydrofolate + NADH → 5-Methyltetrahydrofolate + NAD+ | default | 1.5.1.20 | I6I73_07725 | -
Methionine synthase | 5-Methyltetrahydrofolate + L-Homocysteine → L-Methionine + 5,6,7,8-Tetrahydrofolate | default | 2.1.1.13 | I6I73_07720 | -
Methionine adenosyltransferase | ATP + H2O + L-Methionine → S-Adenosyl-L-methionine + Phosphate + Diphosphate | default | 2.5.1.6 | I6I73_01760 | -
Oxygen Independent coproporphyrinogen-III oxidase | 2 S-Adenosyl-L-methionine + Coproporphyrinogen III → 2 CO2 + 2 5'-Deoxyadenosine + 2 L-Methionine + Protoporphyrinogen IX | default | 1.3.98.3, 1.3.99.22 | I6I73_11010 | -
Homocysteine S-methyltransferase | S-Adenosyl-L-methionine + L-Homocysteine → S-Adenosyl-L-homocysteine + H+ + L-Methionine | default | 2.1.1.10 | I6I73_11595 or I6I73_04585 | -
S-adenosylhomocysteine nucleosidase | S-Adenosyl-L-homocysteine + H2O → Adenine + S-Ribosyl-L-homocysteine | default | 3.2.2.9 | I6I73_09065 | -
Adenine phosphoribosyltransferase | Adenine + 5-Phospho-alpha-D-ribose 1-diphosphate → AMP + Diphosphate | default | 2.4.2.7, 2.4.2.8 | I6I73_00710 | -
S-ribosylhomocysteine cleavage enzyme | S-Ribosyl-L-homocysteine → 4,5-dihydroxy-2,3-pentanedione + L-Homocysteine | default | 4.4.1.21 | I6I73_06285 | -
5 methyltetrahydropteroyltriglutamate homocysteine S methyltransferase | L-Homocysteine + 5 Methyltetrahydropteroyltri L glutamate C25H36N8O12 → Tetrahydropteroyltri L glutamate C24H34N8O12 + L-Methionine | default | 2.1.1.14 | I6I73_07720 | -
O-succinylhomoserine lyase (H2S) | Hydrogen sulfide + O-Succinyl-L-homoserine ⇌ L-Homocysteine + Succinate | default | 2.5.1.-, 2.5.1.48 | - | -
Methylisocitrate lyase | Methylisocitrate ⇌ Pyruvate + Succinate | default | 4.1.3.30 | I6I73_04840 | -
1-deoxy-D-xylulose 5-phosphate synthase | Glyceraldehyde 3-phosphate + H+ + Pyruvate → CO2 + 1-deoxy-D-xylulose 5-phosphate | default | 2.2.1.7 | I6I73_00540 | -
1-deoxy-D-xylulose reductoisomerase | 1-deoxy-D-xylulose 5-phosphate + H+ + NADPH → 2-C-methyl-D-erythritol 4-phosphate + NADP+ | default | 1.1.1.267 | I6I73_12200 | -
2-C-methyl-D-erythritol 4-phosphate cytidylyltransferase | 2-C-methyl-D-erythritol 4-phosphate + CTP + H+ → 4-(cytidine 5'-diphospho)-2-C-methyl-D-erythritol + Diphosphate | default | 2.7.7.60 | I6I73_09590 | -
4-(cytidine 5'-diphospho)-2-C-methyl-D-erythritol kinase | 4-(cytidine 5'-diphospho)-2-C-methyl-D-erythritol + ATP → 2-phospho-4-(cytidine 5'-diphospho)-2-C-methyl-D-erythritol + ADP + H+ | default | 2.7.1.148 | I6I73_03465 | -
2-C-methyl-D-erythritol 2,4-cyclodiphosphate synthase | 2-phospho-4-(cytidine 5'-diphospho)-2-C-methyl-D-erythritol → 2-C-methyl-D-erythritol 2,4-cyclodiphosphate + CMP | default | 4.6.1.12 | I6I73_09595 | -
L-lactate dehydrogenase | L-Lactate + NAD+ ⇌ H+ + NADH + Pyruvate | default | 1.1.1.27 | I6I73_08675 | -
Pyruvate carboxylase | ATP + Bicarbonate + Pyruvate → ADP + H+ + Oxaloacetate + Phosphate | default | 6.4.1.1 | I6I73_04815 | -
Citrate synthase | Acetyl-CoA + H2O + Oxaloacetate → Citrate + CoA + H+ | default | 2.3.3.1, 2.3.3.16, 2.3.3.3 | I6I73_03830 | -
Aconitate hydratase | Citrate ⇌ Isocitrate | default | 4.2.1.3 | I6I73_01530 | -
Isocitrate dehydrogenase (NADP) | Isocitrate + NADP+ ⇌ 2-Oxoglutarate + CO2 + NADPH | default | 1.1.1.42 | I6I73_04995 or I6I73_04970 | -
Glutamate dehydrogenase (NADP) | L-Glutamate + H2O + NADP+ ⇌ 2-Oxoglutarate + H+ + NADPH + Ammonium | default | 1.4.1.13, 1.4.1.3, 1.4.1.4 | I6I73_11925 | -
Isoleucine transaminase | 2-Oxoglutarate + L-Isoleucine ⇌ (S)-3-Methyl-2-oxopentanoate + L-Glutamate | default | 2.6.1.42 | I6I73_11460 | -
Glutamine synthetase | ATP + L-Glutamate + Ammonium → ADP + L-Glutamine + H+ + Phosphate | default | 6.3.1.2 | I6I73_11335 or I6I73_11400 | -
Anthranilate synthase | Chorismate + L-Glutamine → Anthranilate + L-Glutamate + H+ + Pyruvate | default | 4.1.3.27 | I6I73_08020 or (I6I73_08015 and I6I73_08025) or (I6I73_08020 and I6I73_08025) | -
Anthranilate phosphoribosyltransferase | Anthranilate + 5-Phospho-alpha-D-ribose 1-diphosphate → Diphosphate + N-(5-Phospho-D-ribosyl)anthranilate | default | 2.4.2.18 | I6I73_08015 or I6I73_08020 | -
Phosphoribosylanthranilate isomerase (irreversible) | N-(5-Phospho-D-ribosyl)anthranilate → 1-(2-Carboxyphenylamino)-1-deoxy-D-ribulose 5-phosphate | default | 5.3.1.24 | I6I73_08010 or I6I73_11860 | -
Indole-3-glycerol-phosphate synthase | 1-(2-Carboxyphenylamino)-1-deoxy-D-ribulose 5-phosphate + H+ → C'-(3-Indolyl)-glycerol 3-phosphate + CO2 + H2O | default | 4.1.1.48 | I6I73_08010 or I6I73_08020 or I6I73_11885 | -
Tryptophan synthase (indoleglycerol phosphate) | C'-(3-Indolyl)-glycerol 3-phosphate + L-Serine → Glyceraldehyde 3-phosphate + H2O + L-Tryptophan | default | 4.2.1.20 | I6I73_08005 or (I6I73_08000 and I6I73_08005) | -
Fructose-bisphosphate aldolase | D-Fructose 1,6-bisphosphate ⇌ Dihydroxyacetone phosphate + Glyceraldehyde 3-phosphate | default | 4.1.2.13 | I6I73_09200 | -
Methylglyoxal synthase | Dihydroxyacetone phosphate → Methylglyoxal + Phosphate | default | 4.2.3.3 | none (spontaneous) | -
Aldose reductase (methylglyoxal) | H+ + Methylglyoxal + NADPH → Acetol cytosol + NADP+ | default | 1.1.1.- | I6I73_10550 | -
Glyoxalase I; Ni-dependent | (R)-S-Lactoylglutathione ⇌ Reduced glutathione + Methylglyoxal | default | 4.4.1.5 | - | -
Glutathione oxidoreductase | Oxidized glutathione + H+ + NADPH ⇌ 2 Reduced glutathione + NADP+ | default | 1.8.1.7 | I6I73_12225 | -
Glutathione peridoxase | 2 Reduced glutathione + Hydrogen peroxide → Oxidized glutathione + 2 H2O | default | 1.11.1.9 | I6I73_00220 | -
Triose-phosphate isomerase | Dihydroxyacetone phosphate ⇌ Glyceraldehyde 3-phosphate | default | 5.3.1.1 | I6I73_01675 | -
Glyceraldehyde-3-phosphate dehydrogenase | Glyceraldehyde 3-phosphate + NAD+ + Phosphate ⇌ 3-Phospho-D-glyceroyl phosphate + H+ + NADH | default | 1.2.1.12, 1.2.1.59 | I6I73_01685 or I6I73_03280 | -
Phosphoglycerate kinase | 3-Phospho-D-glycerate + ATP ⇌ 3-Phospho-D-glyceroyl phosphate + ADP | default | 2.7.2.3 | I6I73_01680 | -
Transaldolase | Glyceraldehyde 3-phosphate + Sedoheptulose 7-phosphate ⇌ D-Erythrose 4-phosphate + D-Fructose 6-phosphate | default | 2.2.1.2 | I6I73_01650 | -
3-deoxy-D-arabino-heptulosonate 7-phosphate synthetase | D-Erythrose 4-phosphate + H2O + Phosphoenolpyruvate → 2-Dehydro-3-deoxy-D-arabino-heptonate 7-phosphate + Phosphate | default | 2.5.1.54 | I6I73_11550 | -
3-dehydroquinate synthase | 2-Dehydro-3-deoxy-D-arabino-heptonate 7-phosphate → 3-Dehydroquinate + Phosphate | default | 4.2.3.4 | I6I73_00860 | -
3-dehydroquinate dehydratase, irreversible | 3-Dehydroquinate → 3-Dehydroshikimate + H2O | default | 4.2.1.10 | I6I73_09170 or I6I73_00865 | -
Shikimate dehydrogenase | 3-Dehydroshikimate + H+ + NADPH ⇌ NADP+ + Shikimate | default | 1.1.1.25, 1.1.1.282 | I6I73_00840 | -
Shikimate kinase | ATP + Shikimate → ADP + H+ + Shikimate 5-phosphate | default | 2.7.1.71 | I6I73_00855 | -
3-phosphoshikimate 1-carboxyvinyltransferase | Phosphoenolpyruvate + Shikimate 5-phosphate ⇌ 5-O-(1-Carboxyvinyl)-3-phosphoshikimate + Phosphate | default | 2.5.1.19 | I6I73_04165 | -
Chorismate synthase | 5-O-(1-Carboxyvinyl)-3-phosphoshikimate → Chorismate + Phosphate | default | 4.2.3.5 | I6I73_00850 | -
Chorismate mutase | Chorismate → Prephenate | default | 5.4.99.5 | I6I73_03720 | -
Prephenate dehydrogenase | NAD+ + Prephenate → 3-(4-Hydroxyphenyl)pyruvate + CO2 + NADH | default | 1.3.1.12 | I6I73_06905 | -
Tyrosine transaminase | 2-Oxoglutarate + L-Tyrosine ⇌ 3-(4-Hydroxyphenyl)pyruvate + L-Glutamate | default | 2.6.1.1, 2.6.1.5, 2.6.1.57, 2.6.1.9 | I6I73_09020 or I6I73_05035 | -
Glutamate 5-kinase | ATP + L-Glutamate → ADP + L-Glutamate 5-phosphate | default | 2.7.2.11 | I6I73_10750 | -
Glutamate-5-semialdehyde dehydrogenase | L-Glutamate 5-phosphate + H+ + NADPH → L-Glutamate 5-semialdehyde + NADP+ + Phosphate | default | 1.2.1.41 | I6I73_10780 | -
L-glutamate 5-semialdehyde dehydratase (spontaneous) | L-Glutamate 5-semialdehyde → 1-Pyrroline-5-carboxylate + H2O + H+ | default | - | none (spontaneous) | -
1-pyrroline-5-carboxylate dehydrogenase | 1-Pyrroline-5-carboxylate + 2 H2O + NAD+ → L-Glutamate + H+ + NADH | default | 1.2.1.88, 1.5.1.12 | I6I73_09075 | -
Glutamyl-tRNA synthetase | ATP + L-Glutamate + TRNA (Glu) → AMP + L-Glutamyl-tRNA(Glu) + Diphosphate | default | 6.1.1.17, 6.1.1.24 | I6I73_06815 or I6I73_01955 | -
Glutamyl-tRNA reductase | L-Glutamyl-tRNA(Glu) + H+ + NADPH → L-Glutamate 1-semialdehyde + NADP+ + TRNA (Glu) | default | 1.2.1.70 | I6I73_06115 | -
Glutamate-1-semialdehyde aminotransferase | L-Glutamate 1-semialdehyde ⇌ 5-Amino-4-oxopentanoate | default | 5.4.3.8 | I6I73_06035 | -
Porphobilinogen synthase | 2 5-Amino-4-oxopentanoate → 2 H2O + H+ + Porphobilinogen | default | 4.2.1.24 | I6I73_06100 | -
Hydroxymethylbilane synthase | H2O + 4 Porphobilinogen → Hydroxymethylbilane + 4 Ammonium | default | 2.5.1.61, 4.3.1.8 | I6I73_06110 | -
Uroporphyrinogen-III synthase | Hydroxymethylbilane → H2O + Uroporphyrinogen III | default | 4.2.1.75 | I6I73_06105 | -
Uroporphyrinogen methyltransferase | 2 S-Adenosyl-L-methionine + Uroporphyrinogen III → 2 S-Adenosyl-L-homocysteine + Dihydrosirohydrochlorin + H+ | default | 2.1.1.107 | I6I73_04250 | -
Sirohydrochlorin dehydrogenase (NAD) | Dihydrosirohydrochlorin + NAD+ → 2 H+ + NADH + Sirohydrochlorin | default | 1.3.1.76 | I6I73_04250 | -
Sirohydrochlorin ferrochelatase | Fe2+ + Sirohydrochlorin → 2 H+ + Siroheme C42H36FeN4O16 | default | 4.99.1.4 | I6I73_04250 or I6I73_04260 | -
Uroporphyrinogen decarboxylase (uroporphyrinogen III) | 4 H+ + Uroporphyrinogen III → 4 CO2 + Coproporphyrinogen III | default | 4.1.1.37 | I6I73_06085 | -
Coproporphyrinogen oxidase (O2 required) | Coproporphyrinogen III + 2 H+ + O2 → 2 CO2 + 2 H2O + Protoporphyrinogen IX | default | 1.3.3.3 | I6I73_11010 | -
Histidinol-phosphate transaminase | L-Glutamate + 3-(Imidazol-4-yl)-2-oxopropyl phosphate → 2-Oxoglutarate + L-Histidinol phosphate | default | 2.6.1.9 | I6I73_06970 or I6I73_11835 | -
Leucine transaminase | 2-Oxoglutarate + L-Leucine ⇌ 4-Methyl-2-oxopentanoate + L-Glutamate | default | 2.6.1.42, 2.6.1.6, 2.6.1.67 | I6I73_11460 | -
Phenylalanine transaminase | 2-Oxoglutarate + L-Phenylalanine ⇌ L-Glutamate + Phenylpyruvate | default | 2.6.1.1, 2.6.1.5, 2.6.1.57, 2.6.1.9 | I6I73_09020 or I6I73_05035 | -
Phosphoserine transaminase | 3-Phosphohydroxypyruvate + L-Glutamate → 2-Oxoglutarate + O-Phospho-L-serine | default | 2.6.1.52 | I6I73_03835 | -
Succinyldiaminopimelate transaminase | 2-Oxoglutarate + N-Succinyl-LL-2,6-diaminoheptanedioate ⇌ L-Glutamate + N-Succinyl-2-L-amino-6-oxoheptanedioate | default | 2.6.1.17 | I6I73_01030 or I6I73_02805 or I6I73_03905 | -
Valine transaminase | 2-Oxoglutarate + L-Valine ⇌ 3-Methyl-2-oxobutanoate + L-Glutamate | default | 2.6.1.42, 2.6.1.6 | I6I73_11460 | -
2-isopropylmalate synthase | 3-Methyl-2-oxobutanoate + Acetyl-CoA + H2O → 3-Carboxy-3-hydroxy-4-methylpentanoate + CoA + H+ | default | 2.3.3.13 | I6I73_06710 | -
2-isopropylmalate hydratase | 2-Isopropylmaleate + H2O ⇌ 3-Carboxy-3-hydroxy-4-methylpentanoate | default | 4.2.1.33 | I6I73_01905 and I6I73_01910 | -
Valine-pyruvate aminotransferase | 3-Methyl-2-oxobutanoate + L-Alanine ⇌ Pyruvate + L-Valine | default | 2.6.1.66 | I6I73_05035 | -
Pyruvate dehydrogenase | CoA + NAD+ + Pyruvate → Acetyl-CoA + CO2 + NADH | default | 1.2.1.51, 1.2.4.1, 1.8.1.4, 2.3.1.12 | (I6I73_11260 and I6I73_11445) or (I6I73_06365 and I6I73_11260 and I6I73_11445) | -
Acetyl-CoA C-acetyltransferase | 2 Acetyl-CoA ⇌ Acetoacetyl-CoA + CoA | default | 2.3.1.9 | I6I73_08325 or I6I73_03375 or I6I73_04590 | -
3-hydroxyacyl-CoA dehydrogenase (acetoacetyl-CoA) | Acetoacetyl-CoA + H+ + NADH ⇌ (S)-3-Hydroxybutanoyl-CoA + NAD+ | default | 1.1.1.35 | I6I73_08315 or I6I73_03340 | -
3-hydroxyacyl-CoA dehydratase (3-hydroxybutanoyl-CoA) | (S)-3-Hydroxybutanoyl-CoA ⇌ Crotonoyl-CoA + H2O | default | 4.2.1.150, 4.2.1.17, 4.2.1.55 | I6I73_08330 or I6I73_03365 | -
3-hydroxyacyl-CoA dehydrogenase (acetoacetyl-CoA) | (S)-3-Hydroxybutanoyl-CoA + NAD+ → Acetoacetyl-CoA + H+ + NADH | default | 1.1.1.35 | I6I73_08315 or I6I73_03340 | -
Acetyl-CoA C-acyltransferase (octanoyl-CoA) (r) | Acetyl-CoA + Octanoyl-CoA (n-C8:0CoA) ⇌ 3-Oxodecanoyl-CoA + CoA | default | 2.3.1.16, 2.3.1.9 | - | -
3-hydroxyacyl-CoA dehydrogenase (3-oxodecanoyl-CoA) | 3-Oxodecanoyl-CoA + H+ + NADH ⇌ (S)-3-Hydroxydecanoyl-CoA + NAD+ | default | 1.1.1.211, 1.1.1.35 | I6I73_08315 or I6I73_04595 | -
3-hydroxyacyl-CoA dehydratase (3-hydroxydecanoyl-CoA) | (S)-3-Hydroxydecanoyl-CoA ⇌ Trans-Dec-2-enoyl-CoA + H2O | default | 4.2.1.17, 4.2.1.74 | I6I73_08330 or I6I73_03365 | -
3-hydroxyacyl-CoA dehydrogenase (3-oxodecanoyl-CoA) | (S)-3-Hydroxydecanoyl-CoA + NAD+ → 3-Oxodecanoyl-CoA + H+ + NADH | default | 1.1.1.211, 1.1.1.35 | I6I73_03340 | -
Acetyl-CoA C-acyltransferase (tetradecanoyl-CoA) (r) | Acetyl-CoA + Tetradecanoyl-CoA (n-C14:0CoA) ⇌ 3-Oxohexadecanoyl-CoA + CoA | default | 2.3.1.155, 2.3.1.16, 2.3.1.9 | - | -
3-hydroxyacyl-CoA dehydrogenase (3-oxohexadecanoyl-CoA) | 3-Oxohexadecanoyl-CoA + H+ + NADH ⇌ (S)-3-Hydroxyhexadecanoyl-CoA + NAD+ | default | 1.1.1.211, 1.1.1.35 | I6I73_08315 or I6I73_04595 | -
3-hydroxyacyl-CoA dehydratase (3-hydroxyhexadecanoyl-CoA) | (S)-3-Hydroxyhexadecanoyl-CoA ⇌ H2O + Trans-Hexadec-2-enoyl-CoA | default | 4.2.1.17, 4.2.1.74 | I6I73_08330 or I6I73_03365 | -
3-hydroxyacyl-CoA dehydrogenase (3-oxohexadecanoyl-CoA) | (S)-3-Hydroxyhexadecanoyl-CoA + NAD+ → 3-Oxohexadecanoyl-CoA + H+ + NADH | default | 1.1.1.211, 1.1.1.35 | I6I73_03340 | -
Acetyl-CoA carboxylase | Acetyl-CoA + ATP + Bicarbonate → ADP + H+ + Malonyl CoA + Phosphate | default | 6.4.1.2 | I6I73_04550 or I6I73_04805 | -
Malonyl-CoA Decarboxylase cytoplasmic | H+ + Malonyl CoA → Acetyl-CoA + CO2 | default | 4.1.1.9 | I6I73_08855 and I6I73_04760 and I6I73_04805 | -
Homoserine O trans acetylase | Acetyl-CoA + L-Homoserine → O Acetyl L homoserine + CoA | default | 2.3.1.31 | I6I73_05085 | -
O acetylhomoserine  thiol  lyase | O Acetyl L homoserine + Hydrogen sulfide → Acetate + L-Homocysteine | default | 2.5.1.49 | I6I73_05080 | -
Acetate kinase | Acetate + ATP ⇌ Acetyl phosphate + ADP | default | 2.7.2.1, 2.7.2.15 | I6I73_09255 | -
Acylphosphatase (2) | Acetyl phosphate + H2O → Acetate + H+ + Phosphate | default | 3.6.1.7 | I6I73_11960 | -
Succinyl-CoA:acetate CoA transferase | Acetate + Succinyl-CoA ⇌ Acetyl-CoA + Succinate | default | 2.8.3.18 | I6I73_09850 | -
Phosphotransacetylase | Acetyl-CoA + Phosphate ⇌ Acetyl phosphate + CoA | default | 2.3.1.8 | I6I73_09250 | -
Putrescine acetyltransferase | Acetyl-CoA + Putrescine → N Acetylputrescine + CoA + H+ | default | 2.3.1.57 | - | -
N acetylputrescine oxygen oxireductase  deaminating | N Acetylputrescine + H2O + O2 → Hydrogen peroxide + N4 Acetylaminobutanal + Ammonium | default | 1.4.3.4 | I6I73_04345 | -
N4 AcetylaminobutanalNAD oxidoreductase | H2O + N4 Acetylaminobutanal + NAD+ → 4 Acetamidobutanoate + 2 H+ + NADH | default | 1.2.1.3 | I6I73_08100 or I6I73_09120 | -
4 acetamidobutyrate deacetylase | 4 Acetamidobutanoate + H2O → 4-Aminobutanoate + Acetate | default | 3.5.1.63 | - | -
Serine O-acetyltransferase | Acetyl-CoA + L-Serine ⇌ O-Acetyl-L-serine + CoA | default | 2.3.1.30 | I6I73_09895 | -
Cysteine synthase | O-Acetyl-L-serine + Hydrogen sulfide → Acetate + L-Cysteine | default | 2.5.1.47, 2.5.1.65 | I6I73_09900 | -
O-succinylhomoserine lyase (L-cysteine) | L-Cysteine + O-Succinyl-L-homoserine → L-Cystathionine + H+ + Succinate | default | 2.5.1.48 | I6I73_10420 | -
Cystathionine b-lyase | L-Cystathionine + H2O → L-Homocysteine + Ammonium + Pyruvate | default | 4.4.1.8 | I6I73_10945 | -
Pyruvate formate lyase | CoA + Pyruvate → Acetyl-CoA + Formate | default | 2.3.1.54 | I6I73_10115 or I6I73_10125 or (I6I73_10115 and I6I73_10125) | -
Formate dehydrogenase | Formate + NAD+ → CO2 + NADH | default | 1.2.1.2 | I6I73_05560 or (I6I73_02900 and I6I73_02905) | -

Subsystem: Metabolic pathways